The Pore-forming delta-Hemolysin (Hld) Family (TC 1.C.122)

Transporter Classification Database family. Class 1: Channels/Pores; subclass 1.C: Pore-Forming Toxins (Proteins and Peptides). 3 transport systems.

1.C.122.1.1  δ-hemolysin of 26 aas and possibly 1 TMS. Lyses red blood cells and other animal cells preferentially to bacteria. Forms dimers on the surfaces of bilayers at low concentrations but pores at higher concentrations (King et al. 2016).
  Example: δ-hemolysin of Staphylococcus aureus
  Substrates: molecule
  Protein: hld (P0C1V1) - Delta-hemolysin - Staphylococcus aureus - Secreted
  Structures: 1DTC, 2DTB, 2KAM

1.C.122.1.2  Delta-lysin of 25 aas
  Example: δ-hemolysin of Staphylococcus intermedius
  Substrates: molecule
  Protein: Q56CZ9 - Delta-lysin - Staphylococcus intermedius

1.C.122.1.3  Delta-lysin family phenol-soluble modulin of 27 aas.
  Example: delta-lysin of Staphylococcus capitis
  Protein: WP_124753647.1 - delta-lysin family phenol-soluble modulin - Staphylococcus capitis